Organism: Mus musculus
Source: miRTarBase
Content: experimentally tested microRNA to target interactions; genes are those of the organism named

Weak evidence from HITS-CLIP聽, PMID 24038734 (1):
- Thbs1 (thrombospondin 1)

microRNA: hsa-miR-4768-5p
